Pathway figure: Generalized depiction of the energy cost of neurovascular coupling and its impact on astrocytic glucose utilization (CMRglc)
Paper: Cerebral blood flow response to functional activation. Olaf B Paulson, et al. J Cereb Blood Flow Metab. 2010 Jan;30(1):2-14. PMC2872188, F2
Possible Homo sapiens genes, matched automatically to the figure's text: PLAA, ADO, C2

Caption: A generalized depiction of the energy cost of neurovascular coupling and its impact on astrocytic glucose utilization (CMRglc). After enhanced synaptic activity, increases in extracellular levels of ATP, glutamate (glut), and K+ occur (shown in red on the left hand margin of the figure). It has been suggested that these factors, paricularly glutamate, arise from pre-synaptic neuronal elements, at least at low to moderate increases in synaptic activity. However, at higher levels of activity, post-synaptic contributions may come into play (). Glutamate enters the astrocyte through the glut-3Na+ cotransporter [1], whereas key K+ routes of entry include the Na+-K+-2Cl− cotransporter [2], and, in exchange for the increased Na+ from [1] and [2], the Na-K ATPase [3]. Glutamate and ATP can activate their respective metabotropic receptors [4] leading to IP3-mediated Ca2+ release from the ER. Depletion of ER Ca2+ promotes Ca2+ entry through store-operated Ca2+ channels [5]. In addition, the elevated intracellular Na+ may be exchanged for extracellular Ca2+, through the plasma membrane Na-Ca exchanger operating in reverse mode [6], contributing further to the elevation in intracellular Ca2+. The Ca2+ rise provides a proximal stimulus for a variety of vasodilating pathways. Some of the major paracrine vasodilating factors arising from these pathways are shown in green on the right hand margin of the figure. This includes arachidonic acid (AA) derived from Ca2+-activated phospholipase A2 (PLA2) [7]. The AA can be further metabolized, through cyclooxygenase-1 (COX1), to vasodilating prostanoids, primarily PGE2, and/or converted to epoxyeicosatrienoic acids (EETs) by a cytochrome P450 epoxygenase (; ). Arachidonic acid itself can act as a direct vasodilator (). An increase in K+ levels (up to 15–20 mmol/L) in the extracellular milieu provides a potent vasodilating stimulus through acting on smooth muscle inward rectifier K+ channels (). A key conduit for astrocytic release of K+ is the large-conductance Ca2+-operated K+ (BKCa) channel [8]. Those channels are well expressed in astrocyte foot processes (), along with IP3-sensitive Ca2+ storage and release sites [9] (; ). The latter is thought to provide the localized elevations in [Ca2+] necessary for channel activation. Increased cytosolic Ca2+ may also promote ATP exocytosis () [10], although Ca2+-independent and plasma membrane hemichannel routes may also exist (). The released ATP is rapidly hydrolyzed to adenosine (ADO) by astrocytic ecto-nucleotidases (). The ADO is returned to the cell through nucleoside transporters [11] to enter the adenosine kinase-mediated adenine nucleotide salvage pathway [12]. There are multiple sites of ATP consumption that, in turn, may trigger increased CMRglc. Some of the key sites that can be directly linked to astrocyte-derived vasodilating factors are shown. Principal among these is the plasma membrane Na-K ATPase [3]. Other ATP-consuming sites depicted in the figure are glutamine (gln) synthase-mediated conversion of glut to gln [13], the ER Ca-ATPase [14], the plasma membrane Ca-ATPase [15], and adenosine kinase-mediated formation of ADP and AMP [12].
